Relations of Homo sapiens R3HCC1L in Comparative Toxicogenomics Database, through Pathway Commons
Gene-to-gene relations here were derived automatically, often by joining two papers through a shared chemical. They need not mean that one gene acts on the other.

R3HCC1L has its state changed by OGA.
R3HCC1L is affected by Aflatoxin B2 alpha [PMID 30157460]; Lactic Acid [PMID 30851411]; Resveratrol [PMID 23557933]; aflatoxin B1 [PMID 30157460]; aristolochic acid A [PMID 33212167]; benzo[a]pyrene [PMID 27901495]; benzo[e]pyrene [PMID 30157460]; cadmium atom [PMID 23369406]; caffeine [PMID 35688186]; copper(II) sulfate [PMID 19549813]; enzyme inhibitor [PMID 23301498]; methapyrilene [PMID 30157460]; methyl methanesulfonate [PMID 23649840].